Pathway figure: CXCL13/CXCR5: a new target for pain treatment
Paper: CXCL13/CXCR5: a new target for pain treatment. Shujun Sun, et al. Int J Surg. 2025 Sep;111(9). PMC12430738, F5
Text mining of the figure suggests these Homo sapiens genes: CXCR5, TNF, CXCL13, CCL2

Caption: Schematic representation of spinal neuronal-glial interaction contributing to neuropathic pain after SNL via CXCL13/CXCR5 pathway
